Possible Homo sapiens genes, matched automatically to the figure's text: TGFA, EGFR, TRAF2, UNK, MSE

Caption: Right side: Workflow (Boxes A through G and Steps 1–6). The methodology requires a dataset that describes some species in the prior knowledge network (PKN; Box A). Based on the experimental design of the dataset (Box B), the map is compressed to contain only nodes measured (blue nodes), perturbed (green stimulated nodes and orange inhibited nodes), or necessary to maintain logical consistency between nodes (Step 1). The resultant compressed network (Box C) is then expanded to contain multiple possible logic descriptions of gates connecting more than one input node to a single output node (Step 2). The resultant expanded network (Box D) is trained to the data values (Box E) using several independent runs of a discrete genetic algorithm to minimize MSE (Step 3). Each independent run results in an unprocessed cFL model represented with a grey triangle. This results in a family of unprocessed cFL models (Box F). The result of each independent optimization run is now represented with a different colored triangle. Each individual unprocessed model is reduced with several reduction thresholds (Step 4), resulting in several reduced models (different triangles shadings). The parameters of each reduced model are then refined (Step 5), resulting in reduced-refined models (triangles outlined in black). Finally, one model is chosen to represent each original unprocessed model using a selection threshold (Step 6), resulting in a family of filtered models (Box G). Left side: Application to a toy model (panels a to e). A PKN was hypothesized from the Ingenuity Systems database (www.ingenuity.com) (a.i.) and compared to an in silico dataset generated by a simulation of a cFL model with known topology and parameters (a.ii.). The PKN contains 15 molecular species represented as nodes that are believed to positively (arrows) or negatively (blunt arrows) affect others species. These intermediate nodes summarize the possible paths between experimentally stimulated ligands (green) and measured (blue) or inhibited (orange) species. The model was compressed (b) as described in and then expanded (c) to contain all possible two-input AND gates. The expanded network was trained to the in silico dataset with twenty independent runs of the discrete genetic algorithm. The topologies of the resultant models (d) were identical except in the case of the gate describing activation of MEK, with sixteen models modeling this interaction with an activating gate (brown, dashed gate) and four models using an AND-NOT gate (green, dashed gate). The TNFα → JNK cFL gate was removed from all unprocessed models, reflecting that this interaction was inconsistent with the in silico data. The reduction process () showed that the AND-NOT gate could be described more simply without significantly affecting the MSE, resulting in a family of filtered models (e). We have labeled each gate with the sensitivity of the gate (defined in ), where sensitivity is scaled between zero and one and a higher sensitivity indicates that the output node is more active at lower input node values. All maps and the graphs of cFL models were generated by a CellNOpt routine using the graphviz visualization engine (www.graphviz.org) followed by manual annotation in Adobe Illustrator.
Paper: Training Signaling Pathway Maps to Biochemical Data with Constrained Fuzzy Logic: Quantitative Analysis of Liver Cell Responses to Inflammatory Stimuli. Melody K. Morris, et al. PLoS Comput Biol. 2011 Mar;7(3):e1001099. PMC3048376, Figure 2
Pathway figure: Training Signaling Pathway Maps to Biochemical Data with Constrained Fuzzy Logic: Quantitative Analysis of Liver Cell Responses to Inflammatory Stimuli
